Organism: Homo sapiens

Steps, following the curated links (steps without a link are placed after those that make their inputs):

(1) perilipin:ABHD5 complex -> perilipin + ABHD5
Reaction: perilipin:ABHD5 complex [lipid droplet] → ABHD5 [cytosol] + PLIN1 [lipid droplet]
In unstimulated mouse 3T3-L1 adipocytes, perilipin (PLIN1) is localized to the surfaces of cytosolic lipid particles as a complex with ABHD5 (1-acylglycerol-3-phosphate O-acyltransferase, also known as CGI-58). Catecholamine stimulation (and by inference glucagon stimulation) is associated with rapid dissociation of the complex and relocalization of the ABHD5 protein away from the lipid particle. The stoichiometry of the complex is unknown. Dissociation of the PLIN1:ABHD5 complex appears to precede PLIN1 phosphorylation, although the molecular link between these two steps is unknown (Subramanian et al. 2004).
The interaction of human ABHD5 and PLIN1 on the lipid particle surface has not been studied in detail, so the human reaction is inferred from the well-studied mouse one. The observation that humans homozygous for ABHD5 mutations suffer from Chanarin-Dorfman Syndrome, characterized by the abnormal accumulation of triacylglycerol droplets in most tissues (Lefevre et al. 2001), provides indirect evidence that human and mouse ABHD5 proteins have similar functions.
Where:
  perilipin:ABHD5 complex = complex of PLIN1, ABHD5
PMID: 11590543, 15292255
Next: step 2

(2) perilipin + 2 ATP -> phosphorylated perilipin + 2 ADP
Reaction: PLIN1 [lipid droplet] + 2 ATP [cytosol] → 2 ADP [cytosol] + p-S81,S277-PLIN1 [lipid droplet]
Enzyme or catalyst: PRKACA,PRKACB,PRKACG [cytosol], protein serine/threonine kinase activity (EC 2.7.11.-)
Activators (+): CAV1 [lipid droplet]
Rat perilipin, the major protein at the surfaces of cytosolic lipid particles in adipocytes and steroidogenic cells (Blanchette-Mackie et al. 1995), is phosphorylated by protein kinase A catalytic subunit (Greenberg et al. 1991) on serine residues 81, 223, and 277 (Tansey et al. 2003). All three serine residues and the adjoining sequences that mediate phosphorylation (Cohen 1988) are conserved in mouse perilipin, while only the first and third are conserved in human perilipin. By inference, PKA targets these three mouse and two human serines as well. Phosphorylated perilipin is redistributed on the droplet surfaces (Souza et al. 1998). While two isoforms of rat perilipin protein are found on lipid particles in adipocytes, only the larger isoform appears to regulate lipolysis (Tansey et al 2003). The single human and mouse isoforms of perilipin correspond to the large rat isoform. In mouse 3T3-L1 cells, perilipin phosphorylation requires the presence of caveolin-1 at the surface of the lipid particle (Cohen et al. 2004). This positive regulatory effect of caveolin-1 is inferred for rat and human.
Where:
  p-S81,S277-PLIN1: with O-phospho-L-serine at 81, O-phospho-L-serine at 277
  PRKACA,PRKACB,PRKACG = any of PRKACA, PRKACB, PRKACG
PMID: 12477720, 2040638, 9733764, 2905457, 7665999, 15111495
Next: step 3, step 6

(3) phosphorylated perilipin + H2O -> perilipin + orthophosphate
Reaction: H2O [cytosol] + p-S81,S277-PLIN1 [lipid droplet] → Pi [cytosol] + PLIN1 [lipid droplet]
Enzyme or catalyst: PP1 catalytic subunit [cytosol], protein serine/threonine phosphatase activity (EC 3.1.3.16)
Rat perilipin is dephosphorylated by protein phosphatase 1 (Clifford et al. 1998). All three protein phosphatase 1 isoforms appear competent to carry out this reaction and there are no data to indicate which one preferentially acts on perilipin in vivo. Dephosphorylation of human perilipin has not been studied in detail, so the human reaction is inferred from the well-studied rat one.
Where:
  PP1 catalytic subunit = any of PPP1CA, PPP1CB, PPP1CC
PMID: 9755872

(4) hormone-sensitive lipase (HSL) + 2 ATP -> phosphorylated HSL + 2 ADP
Reaction: LIPE + 2 ATP → 2 ADP + p-S950,S951-LIPE
Compartment: cytosol
Enzyme or catalyst: PRKACA,PRKACB,PRKACG, protein serine/threonine kinase activity (EC 2.7.11.-)
Cytosolic rat HSL is phosphorylated on serine residues 659 and 660 by protein kinase A catalytic subunit (Anthonsen et al. 1998; Su et al. 2003). Three isoforms of protein kinase A are known, but with no known differences in substrate specificity or tissue specific expression patterns, so a generic PKA (with all three forms as instances) is annotated as the catalyst of this reaction. Other serine residues in HSL can be phosphorylated both in vitro and in vivo, and while these other phosphorylations appear not to affect triacylglycerol hydrolysis by HSL directly, they may affect the efficiency with which serines 659 and 660 themselves are phosphorylated, or affect the efficiency with which HSL is translocated to cytosolic lipid particles (Holm et al. 2000).
Phosphorylation of human HSL has not been studied in detail, so the human reaction is inferred from the well-studied rat one. By BLAST alignment, human HSL residues 649 and 650 correspond to rat serines 659 and 660.
Where:
  p-S950,S951-LIPE: with O-phospho-L-serine at 950, O-phospho-L-serine at 951
PMID: 10940339, 12832420, 9417067
Follows, from another pathway: cAMP induces dissociation of inactive PKA tetramers
Next: step 13, step 5

(5) 2 phosphorylated HSL monomers -> phosphorylated HSL dimer
Reaction: 2 p-S950,S951-LIPE → phosphorylated HSL dimer
Compartment: cytosol
While both monomeric and homodimeric forms of rat HSL protein have been detected, the predominant species, and the one with substantially greater catalytic activity when activated by phosphorylation, is the homodimer so HSL-mediated lipolysis is annotated in Reactome with dimeric phosphorylated enzyme as the catalyst. Phosphorylation appears to be required for dimerization to proceed (Shen et al. 2000).
Dimerization of human HSL has not been studied in detail, so the human reaction is inferred from the well-studied rat one.
Where:
  phosphorylated HSL dimer = complex of 2 p-S950,S951-LIPE
PMID: 10694408
Next: step 6

(6) Phosphorylated HSL dimer translocates from the cytosol to the lipid particle
Reaction: phosphorylated HSL dimer [cytosol] → phosphorylated HSL dimer [lipid droplet]
In primary adipocytes from young rats and in adipocytes derived from 3T3-L1 cells in vitro, phosphorylated hormone-sensitive lipase (HSL) translocates from the cytosol to the surfaces of lipid droplets following the phosphorylation of perilipin (Clifford et al. 2000; Su et al. 2003; Sztalryd et al. 2003).
Recent studies have identified the structural domain of HSL that mediates its interaction with lipid droplets, and raise the possibility, not annotated here, that under some conditions unphosphorylated HSL can interact with lipid droplets (Peng et al. 2025).
The human reaction is inferred from the well-studied rat one.
PMID: 12810697, 12832420, 40221426, 10671541
Next: step 7

(7) phosphorylated HSL dimer + FABP4 -> phosphorylated HSL dimer:FABP4 complex
Reaction: FABP4 + phosphorylated HSL dimer → phosphorylated HSL dimer:FABP4 complex
Compartment: lipid droplet
Enzyme or catalyst: FABP4, lipase activator activity
Rat FABPA associates with HSL and increases the rate of triacylglycerol hydrolysis, possibly by sequestering the released fatty acids (Shen et al. 1999; Shen et al. 2001). A similar association of HSL and FABP4 at the lipid droplet surface has been demonstrated in human adipocytes (Smith et al. 2004). The stoichiometry of the fatty acid:FABP complex is unknown. This model implies that HSL-associated FABP loaded with fatty acid should exchange with unloaded, unassociated FABP, allowing HSL to continue to work efficiently while moving newly generated fatty acids away from the lipid particle. To date, there is no evidence for or against such a shuttling process.
Where:
  phosphorylated HSL dimer:FABP4 complex = complex of FABP4, phosphorylated HSL dimer
PMID: 11682468, 15456755, 10318917
Next: step 11, step 8

(8) triacylglycerol + H2O -> diacylglycerol + fatty acid
Reaction: TAG [lipid droplet] + H2O [cytosol] → DAG [lipid droplet] + LCFA(-) [cytosol] + H+ [cytosol]
Enzyme or catalyst: phosphorylated HSL dimer:FABP4 complex [lipid droplet], triacylglycerol lipase activity (active unit: p-S950,S951-LIPE) (EC 3.1.1.3)
Activated rat HSL at the lipid particle hydrolyzes triacylglycerol to yield diacylglycerol + fatty acid. In vitro, activated partially purified HSL catalyzes this reaction at only about two times the rate measured with non-activated enzyme (Fredrikson et al. 1981). The much greater rate increase caused by HSL phosphorylation in vivo appears to be due to its phosphorylation-dependent translocation to the surface of the lipid particle (Birnbaum 2003).
HSL-mediated triacylglycerol hydrolysis in humans has not been studied in detail, so the human reaction is inferred from the well-studied rat one.
Where:
  TAG = triglyceride
  DAG = 1,2-diacyl-sn-glycerol
  LCFA(-) = long-chain fatty acid anion
PMID: 12810703, 7240206
Next: step 9, step 12

(9) diacylglycerol + H2O -> 2-acylglycerol + fatty acid
Reaction: DAG [lipid droplet] + H2O [cytosol] → LCFA(-) [cytosol] + 2-acylglycerol [lipid droplet] + H+ [cytosol]
Enzyme or catalyst: phosphorylated HSL dimer:FABP4 complex [lipid droplet], lipase activity (active unit: p-S950,S951-LIPE) (EC 3.1.1)
Rat HSL catalyzes the hydrolysis of diacylglycerol to yield 2-acylglycerol + fatty acid (Fredrikson and Belfrage 1983). The human event has not been studied in detail and is inferred from the rat one.
Where:
  2-acylglycerol = 2-monoglyceride
PMID: 6643478
Next: step 10, step 12

(10) 2-acylglycerol + H2O -> glycerol + fatty acid
Reaction: 2-acylglycerol [lipid droplet] + H2O [cytosol] → Glycerol [cytosol] + LCFA(-) [cytosol] + H+ [cytosol]
Enzyme or catalyst: MGLL [lipid droplet], monoacylglycerol lipase activity (EC 3.1.1.23)
Rat monoacylglycerol lipase (MGLL) catalyzes the hydrolysis of 2-acylglycerol to yield glycerol + fatty acid (Tornqvist and Belfrage 1976; Fredrikson et al. 1986). Localization of the enzyme to lipid particles is plausible, given its low solubility and its involvement in acylglycerol metabolism, but this localization has not been directly experimentally verified. The human reaction is inferred from the well-studied rat one.
PMID: 3955067, 1249056
Next: step 12

(11) cholesterol ester + H2O -> cholesterol + fatty acid
Reaction: CHEST [lipid droplet] + H2O [cytosol] → CHOL [lipid droplet] + LCFA(-) [cytosol] + H+ [cytosol]
Enzyme or catalyst: phosphorylated HSL dimer:FABP4 complex [lipid droplet], lipase activity (active unit: p-S950,S951-LIPE) (EC 3.1.1)
Activated rat HSL hydrolyzes cholesterol ester to yield cholesterol + fatty acid (Fredrikson et al. 1981). The human reaction has not been studied in detail, and is inferred from the well-characterized rat one.
Where:
  CHEST = cholesteryl ester
  CHOL = cholesterol
PMID: 7240206
Next: step 12

(12) FABPs bind LCFAs
Reaction: LCFA(-) + FABPs → FABPs:LCFA
Compartment: cytosol
Enzyme or catalyst: FABPs, lipid carrier activity
Hydrophobic compounds such as long-chain fatty acids (LCFAs) and their acyl-CoA derivatives (LCFA-CoAs) are involved in important functions within a cell such as membrane substrates, energy sources and signalling molecules. The hydrophobic nature of these compounds makes translocation between different compartments of a cell extremely difficult. Fatty acid-binding proteins (FABPs) are able to bind these hydrophobic compounds with high affinity and transport them through the cytosol for delivery to different organelles within the cell. To date, 9 human FABP-coding genes have been identified (Smathers & Petersen 2011).
Where:
  FABPs = any of FABP1, FABP2, FABP3, FABP4, FABP5, FABP6, FABP7, FABP9, FABP12
  FABPs:LCFA = complex of LCFA(-), FABPs
PMID: 21504868

(13) phosphorylated HSL + H2O -> HSL + orthophosphate
Reaction: p-S950,S951-LIPE + H2O → LIPE + Pi
Compartment: cytosol
Rat HSL is inactivated by dephosphorylation. The catalyst of this reaction is unknown. Protein phosphatases 1 and 2A are both abundant in rat adipocytes and both are active on HSL (Olsson and Belfrage 1987; Wood et al. 1993). Whether these enzymes act on phosphate groups attached to serine residues 659 and 660 of HSL is unknown, however (Holm et al. 2000). Although the reaction is annotated as though the phosphatase acts on phosphorylated HSL monomers, this also is unknown: does the HSL:FABP complex dissociate before HSL dephosphorylation (as implied here), or does dephosphorylation of HSL drive dissociation of the complex?
Dephosphorylation of human HSL has not been studied in detail, so the human reaction is inferred from the well-studied rat one.
PMID: 10940339, 2822414, 8240253

(14) PNPLA4 hydrolyzes TAG
Reaction: TAG + H2O → LCFA(-) + H+ + DAG
Compartment: cytosol
Enzyme or catalyst: PNPLA4, triacylglycerol lipase activity (EC 3.1.1.3)
PNPLA4 (patatin-like phospholipase domain-containing protein 4, also known as GS2 and iPLA2(eta)) catalyzes the hydrolysis of TAG (triacylglycerol) to DAG (diacylglycerol) and one molecule of LCFA (long chain fatty acid). The enzyme also has transacylase activity not annotated here (Gao and Simon 2007; Jenkins et al. 2004).
PMID: 15364929, 17603008

(15) Gly-3-P+FAD->DHAP+FADH2 (catalyzed by mitochondrial Gly-Phos dehydrogenase)
Reaction: G3P + FAD → DHAP + FADH2
Compartment: mitochondrial matrix
Enzyme or catalyst: GPD2 [mitochondrial inner membrane], glycerol-3-phosphate dehydrogenase (quinone) activity (EC 1.1.5.3)
FAD-linked mitochondrial glycerol 3-phosphate dehydrogenase (GPD2, alias: mGPDH) and its NAD-linked cytosolic isoform (GPD1, alias:cGPDH) constitute glycerol phosphate shuttle. GPD2 catalyzes the unidirectional conversion of glycerol-3-phosphate (G-3-P) to dihydroxyacetone phosphate (DHAP) with concomitant reduction of the enzyme-bound FAD. Impaired activity of GPD2 has been suggested to be one of the primary causes of insulin secretory defects in beta-cells and thus it is a candidate gene for type 2 diabetes.
Where:
  G3P = sn-glycerol 3-phosphate(2-)
  DHAP = glycerone phosphate(2-)
PMID: 8687421, 8163052, 7821823

(16) PNPLA4 hydrolyzes retinyl palmitate
Reaction: atR-PALM + H2O → PALM(-) + H+ + atROL
Compartment: cytosol
Enzyme or catalyst: PNPLA4, retinyl-palmitate esterase activity (EC 3.1.1.21)
Inhibitors (-): PLIN3(2-434)
PNPLA4 (patatin-like phospholipase domain-containing protein 4, also known as GS2 and iPLA2(eta)) catalyzes the hydrolysis of atR-PALM (all-trans retinyl palmitate) to atROL (all-trans retinol) and a molecule of PALM (palmitate) (Gao and Simon 2006; Gao and Simon 2007). The reaction is inhibited by cytosolic PLIN3 (perilipin 3). The enzyme may also catalyze transacylation reactions to form retinyl esters or promote the activity of other enzymes that do so (Gao et al. 2009).
Where:
  atR-PALM = all-trans-retinyl palmitate
  PALM(-) = hexadecanoate
  atROL = all-trans-retinol
PMID: 19181555, 16741517, 17603008

(17) PNPLA5 hydrolyzes TAG
Reaction: TAG + H2O → LCFA(-) + H+ + DAG
Compartment: cytosol
Enzyme or catalyst: PNPLA5, triacylglycerol lipase activity (EC 3.1.1.3)
PNPLA5 (patatin-like phospholipase domain-containing protein 5, also known as GS2 like) catalyzes the hydrolysis of TAG (triacylglycerol) to DAG (diacylglycerol) and one molecule of LCFA (long chain fatty acid) (Gao and Simon 2007).
PMID: 17603008

Genes (24): ABHD5, CAV1, FABP1, FABP12, FABP2, FABP3, FABP4, FABP5, FABP6, FABP7, FABP9, GPD2, LIPE, MGLL, PLIN1, PLIN3, PNPLA4, PNPLA5, PPP1CA, PPP1CB, PPP1CC, PRKACA, PRKACB, PRKACG

Name of the pathway: Triglyceride catabolism
Reactome R-HSA-163560; GO: triglyceride catabolic process (GO:0019433)

Part of: Triglyceride metabolism

Triacylglycerol is a major energy store in the body and its hydrolysis to yield fatty acids and glycerol is a tightly regulated part of energy metabolism. A central part in this regulation is played by hormone-sensitive lipase (HSL), a neutral lipase abundant in adipocytes and skeletal and cardiac muscle, but also abundant in ovarian and adrenal tissue, where it mediates cholesterol ester hydrolysis, yielding cholesterol for steroid biosynthesis. The hormones to which it is sensitive include catecholamines (e.g., epinephrine), ACTH, and glucagon, all of which trigger signaling cascades that lead to its phosphorylation and activation, and insulin, which sets off events leading to its dephosphorylation and inactivation (Holm et al. 2000; Kraemer and Shen 2002).
The processes of triacylglycerol and cholesterol ester hydrolysis are also regulated by subcellular compartmentalization: these lipids are packaged in cytosolic particles and the enzymes responsible for their hydrolysis, and perhaps for additional steps in their metabolism, are organized at the surfaces of these particles (e.g., Brasaemle et al. 2004). This organization is dynamic: the inactive form of HSL is not associated with the particles, but is translocated there after being phosphorylated. Conversely, perilipin, a major constituent of the particle surface, appears to block access of enzymes to the lipids within the particle; its phosphorylation allows greater access.
Here, HSL-mediated triacylglycerol hydrolysis is described as a pathway containing twelve reactions. The first six of these involve activation: phosphorylation of HSL, dimerization of HSL, disruption of CGI-58:perilipin complexes at the surfaces of cytosolic lipid particles, phosphorylation of perilipin, association of phosphorylated HSL with FABP, and translocation of HSL from the cytosol to the surfaces of lipid particles. The next four reactions are the hydrolysis reactions themselves: the hydrolysis of cholesterol esters, and the successive removal of three fatty acids from triacylglycerol. The last two reactions, dephosphorylation of perilipin and HSL, negatively regulate the pathway. These events are outlined in the figure below. Inputs (substrates) and outputs (products) of individual reactions are connected by black arrows; blue lines connect output activated enzymes to the other reactions that they catalyze.
Despite the undoubted importance of these reactions in normal human energy metabolism and in the pathology of diseases such as type II diabetes, they have been studied only to a limited extent in human cells and tissues. Most experimental data are derived instead from two rodent model systems: primary adipocytes from rats, and mouse 3T3-L1 cells induced to differentiate into adipocytes.
PMID: 10940339, 12364542, 15337753